MNXR183533: reaction in the MetaNetX namespace

Reaction: 2 Peptides-holder (MNXM1091371) + H(+) (MNXM1) = General-Protein-Substrates (MNXM733325) + H2O (WATER)
Mass and charge balanced.
Compounds:
- Peptides-holder (MNXM1091371; seedM:cpd36163), C2H3NO2*2, charge 0, SMILES [*][NH2+][C@@H]([*])C(=O)[O-]
- H(+) (MNXM1; mnx:PROTON), H, charge 1, SMILES [H+]
- General-Protein-Substrates (MNXM733325; seedM:cpd27149), C4H5N2O3*4, charge 1, SMILES [*][NH2+][C@@H]([*])C(=O)N[C@@H]([*])C(=O)O[*]
- H2O (WATER; mnx:WATER), H2O, charge 0, SMILES [H]O[H]
EC numbers: 3.4.21.10 (acrosin); 3.4.21.100 (sedolisin); 3.4.21.102 (C-terminal processing peptidase); 3.4.21.103 (physarolisin); 3.4.21.106 (hepsin); 3.4.21.107 (peptidase Do); 3.4.21.108 (HtrA2 peptidase); 3.4.21.109 (matriptase); 3.4.21.112 (site-1 protease); 3.4.21.117 (stratum corneum chymotryptic enzyme); 3.4.21.118 (kallikrein 8); 3.4.21.12 (alpha-lytic endopeptidase); 3.4.21.19 (glutamyl endopeptidase); 3.4.21.20 (cathepsin G); 3.4.21.25 (cucumisin); 3.4.21.26 (prolyl oligopeptidase); 3.4.21.34 (plasma kallikrein); 3.4.21.35 (tissue kallikrein); 3.4.21.36 (pancreatic elastase); 3.4.21.37 (leukocyte elastase); 3.4.21.39 (chymase); 3.4.21.48 (cerevisin); 3.4.21.49 (hypodermin C); 3.4.21.50 (lysyl endopeptidase); 3.4.21.53 (endopeptidase La); 3.4.21.57 (leucyl endopeptidase); 3.4.21.59 (tryptase); 3.4.21.61 (kexin); 3.4.21.62 (subtilisin); 3.4.21.63 (oryzin); 3.4.21.64 (peptidase K); 3.4.21.65 (thermomycolin); 3.4.21.66 (thermitase); 3.4.21.67 (endopeptidase So); 3.4.21.70 (pancreatic endopeptidase E); 3.4.21.71 (pancreatic elastase II); 3.4.21.76 (myeloblastin); 3.4.21.78 (granzyme A); 3.4.21.79 (granzyme B); 3.4.21.80 (streptogrisin A); 3.4.21.81 (streptogrisin B); 3.4.21.82 (glutamyl endopeptidase II); 3.4.21.90 (togavirin); 3.4.21.91 (flavivirin); 3.4.21.92 (endopeptidase Clp); 3.4.21.93 (proprotein convertase 1); 3.4.21.94 (proprotein convertase 2); 3.4.21.96 (lactocepin); 3.4.21.97 (assemblin); 3.4.21.99 (spermosin); 3.4.22.1 (cathepsin B); 3.4.22.10 (streptopain); 3.4.22.15 (cathepsin L); 3.4.22.16 (cathepsin H); 3.4.22.2 (papain); 3.4.22.27 (cathepsin S); 3.4.22.3 (ficain); 3.4.22.30 (caricain); 3.4.22.31 (ananain); 3.4.22.32 (stem bromelain); 3.4.22.33 (fruit bromelain); 3.4.22.34 (legumain); 3.4.22.35 (histolysain); 3.4.22.37 (gingipain R); 3.4.22.38 (cathepsin K); 3.4.22.39 (adenain); 3.4.22.41 (cathepsin F); 3.4.22.42 (cathepsin O); 3.4.22.43 (cathepsin V); 3.4.22.44 (nuclear-inclusion-a endopeptidase); 3.4.22.46 (L-peptidase); 3.4.22.48 (staphopain); 3.4.22.50 (V-cath endopeptidase); 3.4.22.51 (cruzipain); 3.4.22.6 (chymopapain); 3.4.22.67 (zingipain); 3.4.22.7 (asclepain); 3.4.22.8 (clostripain); 3.4.23.1 (pepsin A); 3.4.23.12 (nepenthesin); 3.4.23.16 (HIV-1 retropepsin); 3.4.23.18 (aspergillopepsin I); 3.4.23.19 (aspergillopepsin II); 3.4.23.2 (pepsin B); 3.4.23.20 (penicillopepsin); 3.4.23.21 (rhizopuspepsin); 3.4.23.22 (endothiapepsin); 3.4.23.23 (mucorpepsin); 3.4.23.24 (candidapepsin); 3.4.23.25 (saccharopepsin); 3.4.23.26 (rhodotorulapepsin); 3.4.23.28 (acrocylindropepsin); 3.4.23.29 (polyporopepsin); 3.4.23.3 (gastricsin); 3.4.23.30 (pycnoporopepsin); 3.4.23.31 (scytalidopepsin A); 3.4.23.32 (scytalidopepsin B); 3.4.23.34 (cathepsin E); 3.4.23.40 (phytepsin); 3.4.23.41 (yapsin 1); 3.4.23.42 (thermopsin); 3.4.23.44 (nodavirus endopeptidase); 3.4.23.47 (HIV-2 retropepsin); 3.4.23.49 (omptin); 3.4.23.5 (cathepsin D); 3.4.24.-; 3.4.24.1 (atrolysin A); 3.4.24.11 (neprilysin); 3.4.24.12 (envelysin); 3.4.24.15 (thimet oligopeptidase); 3.4.24.17 (stromelysin 1); 3.4.24.18 (meprin A); 3.4.24.20 (peptidyl-Lys metalloendopeptidase); 3.4.24.21 (astacin); 3.4.24.22 (stromelysin 2); 3.4.24.23 (matrilysin); 3.4.24.24 (gelatinase A); 3.4.24.25 (vibriolysin); 3.4.24.27 (thermolysin); 3.4.24.28 (bacillolysin); 3.4.24.29 (aureolysin); 3.4.24.30 (coccolysin); 3.4.24.31 (mycolysin); 3.4.24.33 (peptidyl-Asp metalloendopeptidase); 3.4.24.34 (neutrophil collagenase); 3.4.24.35 (gelatinase B); 3.4.24.36 (leishmanolysin); 3.4.24.37 (saccharolysin); 3.4.24.38 (gametolysin); 3.4.24.39 (deuterolysin); 3.4.24.40 (serralysin); 3.4.24.41 (atrolysin B); 3.4.24.42 (atrolysin C); 3.4.24.43 (atroxase); 3.4.24.44 (atrolysin E); 3.4.24.45 (atrolysin F); 3.4.24.46 (adamalysin); 3.4.24.47 (horrilysin); 3.4.24.48 (ruberlysin); 3.4.24.49 (bothropasin); 3.4.24.50 (bothrolysin); 3.4.24.51 (ophiolysin); 3.4.24.52 (trimerelysin I); 3.4.24.53 (trimerelysin II); 3.4.24.54 (mucrolysin); 3.4.24.55 (pitrilysin); 3.4.24.6 (leucolysin); 3.4.24.60 (dactylysin); 3.4.24.61 (nardilysin); 3.4.24.62 (magnolysin); 3.4.24.63 (meprin B); 3.4.24.65 (macrophage elastase); 3.4.24.66 (choriolysin L); 3.4.24.67 (choriolysin H); 3.4.24.69 (bontoxilysin); 3.4.24.72 (fibrolase); 3.4.24.73 (jararhagin); 3.4.24.74 (fragilysin); 3.4.24.76 (flavastacin); 3.4.24.77 (snapalysin); 3.4.24.78 (GPR endopeptidase); 3.4.24.81 (ADAM10 endopeptidase); 3.4.24.83 (anthrax lethal factor endopeptidase); 3.4.24.85 (S2P endopeptidase); 3.4.25.1 (proteasome endopeptidase complex)

The same reaction in each source database:
- ModelSEED rxn40535: H2O + General-Protein-Substrates = H+ + 2 Peptides-holder
